ptprfa (ZFIN:ZDB-GENE-020107-2)
Organism: Danio rerio
Type: Gene Ontology causal activity model

Annotated activities:
- ptprfa acts causally upstream of or within sensory neuron axon guidance [mutant phenotype: PMID 22326027]